Rho guanine nucleotide exchange factor 7 with phosphate (Rho guanine nucleotide exchange factor 7, ARHGEF7, UniProt Q14155)

Organism: Homo sapiens
Cofactors: Phosphate

Function
Acts as a RAC1 guanine nucleotide exchange factor (GEF) and can induce membrane ruffling. May function as a positive regulator of apoptosis. May function in cell migration

Reactions catalysed
Cell division control protein 42 homolog with GDP + Guanosine triphosphate => Cell division control protein 42 homolog with GTP + Guanosine diphosphate

Reactions it takes part in
Rho guanine nucleotide exchange factor 7 => Rho guanine nucleotide exchange factor 7 with phosphate; catalysed by cAMP-dependent protein kinase catalytic subunit beta